MNXR121193: reaction in the MetaNetX namespace

Reaction: a 3-oxoacyl-[acyl-carrier protein] + H2O = a 3-oxoacid + a soluble [acyl-carrier protein]
Not balanced or not checked.
Compounds:
- a 3-oxoacyl-[acyl-carrier protein] (MNXM7099; metacycM:B-KETOACYL-ACP), C18H28N3O10PS*3, charge -1, SMILES [*]CC(=O)CC(=O)SCCNC(=O)CCNC(=O)[C@H](O)C(C)(C)COP(=O)([O-])OC[C@H](N[*])C([*])=O
- H2O (WATER; mnx:WATER), H2O, charge 0, SMILES [H]O[H]
- a 3-oxoacid (MNXM729544; metacycM:CPD-12642), C4H4O3*, charge -1, SMILES [*]CC(=O)CC(=O)[O-]
- a soluble [acyl-carrier protein] (MNXM740695; metacycM:ACP), C14H25N3O8PS*2, charge -1, SMILES [*]N[C@@H](COP(=O)([O-])OCC(C)(C)[C@@H](O)C(=O)NCCC(=O)NCCS)C([*])=O
EC numbers: 3.1.2

The same reaction in each source database:
- MetaCyc RXN-17836: a 3-oxoacyl-[acyl-carrier protein] + H2O => a 3-oxoacid + a soluble [acyl-carrier protein] + H+
